Calvin cycle in Zea mays (Maize)

Class: Carbohydrate biosynthesis

Member: Glyceraldehyde-3-phosphate dehydrogenase A, chloroplastic, gene GAPA, UniProt P09315, EC 1.2.1.13
  D-glyceraldehyde 3-phosphate + phosphate + NADP(+) = (2R)-3-phospho-glyceroyl phosphate + NADPH + H(+) [RHEA:10296]
  Location: Plastid, chloroplast
Member: Transketolase, chloroplastic, UniProt Q7SIC9, EC 2.2.1.1
  D-sedoheptulose 7-phosphate + D-glyceraldehyde 3-phosphate = aldehydo-D-ribose 5-phosphate + D-xylulose 5-phosphate [RHEA:10508] PMID:12913150, PMID:36807428
  Cofactors: Mg(2+), Ca(2+), Mn(2+), Co(2+), thiamine diphosphate
  Regulation: Inhibited by cornexistin.
  Location: Plastid, chloroplast thylakoid membrane
  Function: Catalyzes the transfer of a two-carbon ketol group from a ketose donor to an aldose acceptor, via a covalent intermediate with the cofactor thiamine pyrophosphate (PubMed:12913150, PubMed:36807428). Thus, catalyzes the reversible transfer of a two-carbon ketol group from fructose-6-phosphate or sedoheptulose-7-phosphate to glyceraldehyde-3-phosphate to yield xylulose-5-phosphate and erythrose-4-phosphate or ribose-5-phosphate, respectively (PubMed:12913150, PubMed:36807428).
